Inflammatory bowel disease and cardiovascular diseases: a concise review
Inflammatory bowel disease and cardiovascular diseases: a concise review. Hao Wu, et al. Eur Heart J Open. 2022 Jan;2(1):oeab029. PMC9242064, F2

Schematic diagram showing the relationship between inflammatory bowel disease and increased risk of venous thromboembolic events and potential mechanisms. In inflammatory bowel disease patients, significant platelet alterations, hypercoagulability, endothelial dysfunction, increase in neutrophil extracellular traps, and possible interruption of gut microbiota could increase the risk of venous thromboembolic events and pulmonary embolism. CDI, Clostridium difficile infection; DVT, deep venous thromboembolism; EC, endothelial cell; EPCR, endothelial protein C receptor; F2, prothrombin G20210A; F5, Factor V Leiden; IBD, inflammatory bowel disease; NETs, neutrophil extracellular traps; PE, pulmonary embolism; TFPI, tissue factor pathway inhibitor; TM, thrombomodulin.

Automatic matches of the figure's words to Homo sapiens gene names (unchecked): F2, F5, TFPI
